# Straboviridae DNA beta-glucosyltransferase
KEGG ortholog K26044
Symbol: bgt
EC: 2.4.1.27

[Functional classification]
  KEGG Orthology (KO) > Brite Hierarchies > Viral protein families > Viral proteins
  Enzymes > 2. Transferases > 2.4  Glycosyltransferases > 2.4.1  Hexosyltransferases > 2.4.1.27  DNA beta-glucosyltransferase
  Viral proteins > dsDNA viruses (phages) > Escherichia phage

[Cross-references]
  GO: 0033821
  CAZy: GT63

[References]
  Tomaschewski J et al. T4-induced alpha- and beta-glucosyltransferase: cloning of the genes and a comparison of their products based on sequencing data. Nucleic Acids Res 13:7551-68 (1985) PMID:2999696
  Terragni J et al. Biochemical characterization of recombinant beta-glucosyltransferase and analysis of global 5-hydroxymethylcytosine in unique genomes. Biochemistry 51:1009-19 (2012) doi:10.1021/bi2014739
